Ortholog: peroxisomal biogenesis factor 39
KEGG ortholog K28910
Symbol: PEX39

Pathways:
- Peroxisome - yeast (map04149)

Genes in model organisms:
- Homo sapiens (human): PEX39
